Possible Homo sapiens genes, matched automatically to the figure's text: XBP1, NEB, PPARA, ACOX1, HMGCS2

Caption: Schematic diagram depicting how a starvation-induced negative energy balance (NEB) state promotes the adaptive response in the liver, that is, by activating the IRE1–XBP1 pathway, which triggers PPARα and its target genes to enhance fatty acid oxidation and ketogenesis. PPARα, peroxisome proliferator-activated receptor α.
Paper: Effects of starvation-induced negative energy balance on endoplasmic reticulum stress in the liver of cows. Md Aminul Islam, et al. Anim Biosci. 2022 Jan;35(1):22-28. PMC8738926, F4
Pathway figure: Starvation-induced negative energy balance on endoplasmic reticulum stress in the liver of cows
